The Fas/Fas-L pathway
Clinical Trials with Combination of Cytokine-Induced Killer Cells and Dendritic Cells for Cancer Therapy. Francesca Garofano, et al. Int J Mol Sci. 2019 Sep;20(17):4307. PMC6747410, F2

Schematic representation of the Fas/Fas-L pathway.
